GYS1
Type: protein
Organism: Homo sapiens
Identifier: P13807
Protein name: Glycogen [starch] synthase, muscle

Targets:
- GYS1 up-regulates Glycogen_synthesis (phenotype) (indirect). PMID 14593110
- GYS1 up-regulates the quantity of α-D-glucosyl-glycogenin (complex) by chemical modification. PMID 26882899
- GYS1 down-regulates the quantity of UDP-alpha-D-glucose(2-) (chemical) by chemical modification. PMID 26882899